Candidate Homo sapiens genes, from OCR of the figure and alias matching: C1R, TNFSF14, C1QB, C1QC, C1QA, C1S

Caption: Schematic representation of primary metabolism of poplar roots at different forms of nitrogen. Gray charts represent significantly differentially expressed genes in the metabolic pathways. White charts represent the genes without significantly different expression in the metabolic pathways. The left and right columns represent the S1/S2 and S3/S2 at the transcriptional level, respectively. Up- and down-facing triangles represent an increase and decrease in transcripts. The digital in columns represent the number of change genes. It can be found that there was no significantly difference gene in nitrogen metabolic pathway.
Paper: RNA-SEQ Reveals Transcriptional Level Changes of Poplar Roots in Different Forms of Nitrogen Treatments. Chun-Pu Qu, et al. Front Plant Sci. 2016;7:51. PMC4735414, F5
Pathway figure: Schematic representation of primary metabolism of poplar roots at different forms of nitrogen
